Relations of Homo sapiens SPDYE9 in Comparative Toxicogenomics Database, through Pathway Commons

SPDYE9 is affected by lead diacetate [PMID 22839698]; zinc protoporphyrin [PMID 22839698].